Reactions and enzymes of one metabolic pathway
1. (2R)-2-phospho-3-sulfolactate + H2O = (2R)-3-sulfolactate + phosphate
   enzyme: 2-phosphosulfolactate phosphatase (EC 3.1.3.71) [Bacillus subtilis subsp. subtilis str. 168 comB]
   note: natural substrates
   ids: KEGG R05789; MetaCyc R229-RXN; BRENDA BR36951
2. (2R)-2-O-phospho-3-sulfolactate = phosphoenolpyruvate + sulfite
   enzyme: phosphosulfolactate synthase (EC 4.4.1.19) [Bacillus subtilis subsp. subtilis str. 168 yitD]
   note: natural substrates
   ids: KEGG R07476; MetaCyc 4.4.1.19-RXN; SABIO-RK 12645; BRENDA BR47587
3. sulfoacetaldehyde + L-cysteine = H+ + 2-(sulfomethyl)thiazolidine-4-carboxylate + H2O
   enzyme: no enzyme assigned
   note: natural substrates
   ids: MetaCyc R232-RXN
4. 2-(sulfomethyl)thiazolidine-4-carboxylate + H+ + reduced two electron carrier = sulfoethylcysteine + oxidized electron carrier
   enzyme: no enzyme assigned
   note: natural substrates, generic
   ids: MetaCyc R233-RXN
5. (2R)-3-sulfolactate + NAD+ = 3-sulfopyruvate + NADH + H+
   enzyme: L-2-hydroxycarboxylate dehydrogenase (NAD+) (EC 1.1.1.337); malate dehydrogenase (EC 1.1.1.37) [Homo sapiens MDH1, MDH2, PHGDH; Mus musculus Mdh1, Mdh2; Saccharomyces cerevisiae S288C MDH2, MDH1, MDH3; Escherichia coli K-12 mdh; Arabidopsis thaliana MDH1, MDH2, MDH3, At1g53240, At3g15020, At3g47520, PMDH1, PMDH2; Bacillus subtilis subsp. subtilis str. 168 mdh]; L-2-hydroxycarboxylate dehydrogenase [NAD(P)+] (EC 1.1.1.375)
   note: natural substrates
   ids: KEGG R07136; MetaCyc R230-RXN,RXN-15670_WOP; BRENDA BS419706
6. sulfoethylcysteine + H2O = ammonium + coenzyme M + pyruvate
   enzyme: no enzyme assigned
   note: natural substrates
   ids: MetaCyc R234-RXN
7. 3-sulfopyruvate = 2-sulfoacetaldehyde + CO2
   enzyme: sulfopyruvate decarboxylase (EC 4.1.1.79); phosphonopyruvate decarboxylase (EC 4.1.1.82)
   note: Requires thiamine diphosphate; natural substrates
   ids: KEGG R05774; MetaCyc R231-RXN; SABIO-RK 5366; BRENDA BR47974
Gene names in square brackets are Swiss-Prot proteins with that EC number.

Pathway: coenzyme M biosynthesis I (MetaCyc pathway; reactions matched in BKMS-react)